MIR126 (microRNA 126)
Signalling relations curated in SPIKE. Organism: Homo sapiens.

- Upstream: ETS1 activates (+) MIR126 by transcription regulation [Harris 2010, PMID 20671229]
- Upstream: ETS2 activates (+) MIR126 by transcription regulation [Harris 2010, PMID 20671229]
- Downstream: MIR126 inhibits (-) TOM1. Luciferase activity assay [Oglesby 2010, PMID 20083669]
- Downstream: MIR126 inhibits (-) VCAM1 [Harris 2008, PMID 18227515]
- Downstream: MIR126 inhibits (-) CRKL. RT-PCR [Crawford 2008, PMID 18602365]
- Downstream: MIR126 inhibits (-) VEGFA. Luciferase activity assay [Liu 2009, PMID 19223090]
- Downstream: MIR126 inhibits (-) PIK3R2. Luciferase activity assay [Guo 2008, PMID 18663744]
- Downstream: MIR126 inhibits (-) IRS1. Luciferase activity assay [Zhang 2008, PMID 18834857]
- Downstream: MIR126 inhibits (-) HOXA9 [Shen 2008, PMID 18474618]